reversin 205
Echinometra lucunter, Comparative Toxicogenomics Database, MeSH C120261

Effects on cell and tissue processes:
- reversin 205 results in decreased positive regulation of embryonic development, in Embryo, Nonmammalian (PMID 26616279)
